# CLDN19
Organism: Homo sapiens
Protein name: Claudin-19

Receptors in cell-cell communication lists:
- CLDN6 (Claudin-6): listed by CellCall (via LIANA), Cellinker (via LIANA), NicheNet v2
- CLDN7 (Claudin-7): listed by CellCall (via LIANA), Cellinker (via LIANA), NicheNet v2
- CLDN8 (Claudin-8): listed by CellCall (via LIANA), Cellinker (via LIANA), NicheNet v2
- CLDN9 (Claudin-9): listed by CellCall (via LIANA), Cellinker (via LIANA), NicheNet v2
- CLDN16 (Claudin-16): listed by CellCall (via LIANA)
- CLDN18 (Claudin-18): listed by CellCall (via LIANA)